PhosphatidylglycerolphosphateHpspecific (cpd16106) in ModelSEED biochemistry

BiGG pgp_HP

Formed in:
- Glycerol-3-phosphate + CDP-DiacylglycerolHpspecific <=> CMP + H+ + PhosphatidylglycerolphosphateHpspecific (rxn10949, EC 2.7.8.5)
Consumed in:
- H2O + PhosphatidylglycerolphosphateHpspecific <=> Phosphate + PhosphatidylglycerolHpspecific (rxn10989, EC 3.1.3.27)